Proposed molecular pathway governing multiciliogenesis
Myb promotes centriole amplification and later steps of the multiciliogenesis program. Fraser E. Tan, et al. Development. 2013 Oct 15;140(20):4277-4286. PMC3787764, F8

Proposed molecular pathway governing multiciliogenesis. MYB and other transcriptional regulators associated with each step in the program are shown along with the regulatory relationships among them, together with the Notch signaling pathway that controls initiation of the program. The dashed line indicates that there is an auxiliary pathway that can partially bypass the requirement for MYB, at least in some MCCs.

Automatic matches of the figure's words to Homo sapiens gene names (unchecked): FOXJ1, MYB, MCC
Automatic matches of the figure's words to Mus musculus gene names (unchecked): Foxj1, Myb, Mcc
